MNXR172332: mycothiol S-conjugate amidase

Reaction: GlcN-Ins + AcCySmB = MSmB + H2O
Not balanced or not checked.
EC numbers: 3.5.1.115 (mycothiol S-conjugate amidase)

The same reaction in each source database:
- SABIO-RK 14471: H2O + MSmB = GlcN-Ins + AcCySmB
